MNXR157597: Galactolipid galactosyltransferase(20:5(5Z,8Z,11Z,14Z,17Z)/16:1(9Z))

Reaction: 1,2-Diacyl-sn-glycerol(20:5(5Z,8Z,11Z,14Z,17Z)/20:5(5Z,8Z,11Z,14Z,17Z)) + Digalactosyl-diacylglycerol(20:5(5Z,8Z,11Z,14Z,17Z)/16:1(9Z)) = 1,2-Diacyl-3-O-galactosyl-sn-glycerol(20:5(5Z,8Z,11Z,14Z,17Z)/20:5(5Z,8Z,11Z,14Z,17Z)) + 1,2-Diacyl-3-O-galactosyl-sn-glycerol(20:5(5Z,8Z,11Z,14Z,17Z)/16:1(9Z))
Not balanced or not checked.
Compounds:
- 1,2-Diacyl-sn-glycerol(20:5(5Z,8Z,11Z,14Z,17Z)/20:5(5Z,8Z,11Z,14Z,17Z)) (MNXM1091561; biggM:12dgr205n3)
- Digalactosyl-diacylglycerol(20:5(5Z,8Z,11Z,14Z,17Z)/16:1(9Z)) (MNXM1092845; biggM:dgdg205n31619Z)
- 1,2-Diacyl-3-O-galactosyl-sn-glycerol(20:5(5Z,8Z,11Z,14Z,17Z)/20:5(5Z,8Z,11Z,14Z,17Z)) (MNXM1093376; biggM:mgdg205n3)
- 1,2-Diacyl-3-O-galactosyl-sn-glycerol(20:5(5Z,8Z,11Z,14Z,17Z)/16:1(9Z)) (MNXM1093378; biggM:mgdg205n31619Z)

The same reaction in each source database:
- BiGG GGGT_EPA_HDE_1_c (Galactolipid galactosyltransferase(20:5(5Z,8Z,11Z,14Z,17Z)/16:1(9Z))): 1,2-Diacyl-sn-glycerol(20:5(5Z,8Z,11Z,14Z,17Z)/20:5(5Z,8Z,11Z,14Z,17Z)) + Digalactosyl-diacylglycerol(20:5(5Z,8Z,11Z,14Z,17Z)/16:1(9Z)) = 1,2-Diacyl-3-O-galactosyl-sn-glycerol(20:5(5Z,8Z,11Z,14Z,17Z)/20:5(5Z,8Z,11Z,14Z,17Z)) + 1,2-Diacyl-3-O-galactosyl-sn-glycerol(20:5(5Z,8Z,11Z,14Z,17Z)/16:1(9Z))
